(E)-4-hydroxy-3-methylbut-2-enyl-diphosphate synthase (flavodoxin)
Rhea reaction RHEA:43604 (part 2 of 2)

Enzyme classification: EC 1.17.7.3, (E)-4-hydroxy-3-methylbut-2-enyl-diphosphate synthase (flavodoxin)
Equation: (2E)-4-hydroxy-3-methylbut-2-enyl diphosphate + oxidized [flavodoxin] + H2O + 2 H(+) = 2-C-methyl-D-erythritol 2,4-cyclic diphosphate + reduced [flavodoxin]
Left side:
- (2E)-4-hydroxy-3-methylbut-2-enyl diphosphate [(2E)-4-hydroxy-3-methylbut-2-enyl diphosphate(3−)]: CHEBI:128753; formula C5H9O8P2, charge -3; SMILES C/C(=C\COP(=O)([O-])OP(=O)([O-])[O-])CO
- oxidized [flavodoxin]: GENERIC:10623; reactive part FMN (CHEBI:58210)
- H2O [water]: CHEBI:15377; formula H2O, charge 0; SMILES O
- 2 x H(+) [hydron]: CHEBI:15378; formula H, charge 1; SMILES [H+]
Right side:
- 2-C-methyl-D-erythritol 2,4-cyclic diphosphate [2-C-methyl-D-erythritol 2,4-cyclic diphosphate(2−)]: CHEBI:58483; formula C5H10O9P2, charge -2; SMILES C[C@@]1(CO)OP(=O)([O-])OP(=O)([O-])OC[C@H]1O
- reduced [flavodoxin]: GENERIC:10622; reactive part FMNH2 (CHEBI:57618)
Reaction SMILES (left to right): C/C(=C\COP(=O)([O-])OP(=O)([O-])[O-])CO.CC1=C(C)C=C2C(=C1)/N=C1/C(=O)[N-]C(=O)N=C1N2C[C@H](O)[C@H](O)[C@H](O)COP(=O)([O-])[O-].[H]O[H].[H+].[H+]>>C[C@@]1(CO)OP(=O)([O-])OP(=O)([O-])OC[C@H]1O.CC1=C(C)C=C2C(=C1)NC1=C(NC(=O)NC1=O)N2C[C@H](O)[C@H](O)[C@H](O)COP(=O)([O-])[O-]
Status: approved, chemically balanced.
Gene Ontology function: GO:0141197 4-hydroxy-3-methylbut-2-enyl-diphosphate synthase activity (flavodoxin)
Cross-references: EcoCyc RXN-15878; MetaCyc RXN-15878; KEGG R10859

- Koribacter versatilis (strain Ellin345): ispG, 4-hydroxy-3-methylbut-2-en-1-yl diphosphate synthase (flavodoxin) (Q1IRS5; by sequence model)
- Laribacter hongkongensis (strain HLHK9): ispG, 4-hydroxy-3-methylbut-2-en-1-yl diphosphate synthase (flavodoxin) (C1DD43; by sequence model)
- Lawsonia intracellularis (strain PHE/MN1-00): ispG, 4-hydroxy-3-methylbut-2-en-1-yl diphosphate synthase (flavodoxin) (Q1MSE5; by sequence model)
- Leifsonia xyli subsp. xyli (strain CTCB07): ispG, 4-hydroxy-3-methylbut-2-en-1-yl diphosphate synthase (flavodoxin) (Q6AEX9; by sequence model)
- Leptospira borgpetersenii serovar Hardjo-bovis (strain JB197): ispG, 4-hydroxy-3-methylbut-2-en-1-yl diphosphate synthase (flavodoxin) (Q04UL2; by sequence model)
- Leptospira borgpetersenii serovar Hardjo-bovis (strain L550): ispG, 4-hydroxy-3-methylbut-2-en-1-yl diphosphate synthase (flavodoxin) (Q04YW2; by sequence model)
- Leptospira interrogans serogroup Icterohaemorrhagiae serovar Lai (strain 56601): ispG, 4-hydroxy-3-methylbut-2-en-1-yl diphosphate synthase (flavodoxin) (Q8F1H5; by sequence model)
- Leptospira interrogans serogroup Icterohaemorrhagiae serovar copenhageni (strain Fiocruz L1-130): ispG, 4-hydroxy-3-methylbut-2-en-1-yl diphosphate synthase (flavodoxin) (Q72TR2; by sequence model)
- Listeria monocytogenes serotype 4b (strain CLIP80459): ispG, 4-hydroxy-3-methylbut-2-en-1-yl diphosphate synthase (flavodoxin) (C1L2Z7; by sequence model)
- Listeria monocytogenes serotype 4b (strain F2365): ispG, 4-hydroxy-3-methylbut-2-en-1-yl diphosphate synthase (flavodoxin) (Q71ZM9; by sequence model)
- Listeria monocytogenes serovar 1/2a (strain ATCC BAA-679 / EGD-e): ispG, 4-hydroxy-3-methylbut-2-en-1-yl diphosphate synthase (flavodoxin) (P58668; by sequence model)
- Lysinibacillus sphaericus (strain C3-41): ispG, 4-hydroxy-3-methylbut-2-en-1-yl diphosphate synthase (flavodoxin) (B1HSS4; by sequence model)
- Macrococcoides caseolyticum (strain JCSC5402) (Macrococcus caseolyticus): ispG, 4-hydroxy-3-methylbut-2-en-1-yl diphosphate synthase (flavodoxin) (B9E6U1; by sequence model)
- Magnetococcus marinus (strain ATCC BAA-1437 / JCM 17883 / MC-1): ispG, 4-hydroxy-3-methylbut-2-en-1-yl diphosphate synthase (flavodoxin) (A0LDN3; by sequence model)
- Malacoplasma penetrans (strain HF-2) (Mycoplasma penetrans): ispG, 4-hydroxy-3-methylbut-2-en-1-yl diphosphate synthase (flavodoxin) (Q8EUI6; by sequence model)
- Mannheimia succiniciproducens (strain KCTC 0769BP / MBEL55E): ispG, 4-hydroxy-3-methylbut-2-en-1-yl diphosphate synthase (flavodoxin) (Q65R84; by sequence model)
- Maridesulfovibrio salexigens (strain ATCC 14822 / DSM 2638 / NCIMB 8403 / VKM B-1763) (Desulfovibrio salexigens): ispG, 4-hydroxy-3-methylbut-2-en-1-yl diphosphate synthase (flavodoxin) (C6BYK9; by sequence model)
- Marinobacter nauticus (strain ATCC 700491 / DSM 11845 / VT8) (Marinobacter aquaeolei): ispG, 4-hydroxy-3-methylbut-2-en-1-yl diphosphate synthase (flavodoxin) (A1TZQ0; by sequence model)
- Marinomonas sp. (strain MWYL1): ispG, 4-hydroxy-3-methylbut-2-en-1-yl diphosphate synthase (flavodoxin) (A6VV06; by sequence model)
- Mesorhizobium japonicum (strain LMG 29417 / CECT 9101 / MAFF 303099) (Mesorhizobium loti (strain MAFF 303099)): ispG, 4-hydroxy-3-methylbut-2-en-1-yl diphosphate synthase (flavodoxin) (Q98FG0; by sequence model)
- Methylobacillus flagellatus (strain ATCC 51484 / DSM 6875 / VKM B-1610 / KT): ispG, 4-hydroxy-3-methylbut-2-en-1-yl diphosphate synthase (flavodoxin) (Q1H0U9; by sequence model)
- Methylococcus capsulatus (strain ATCC 33009 / NCIMB 11132 / Bath): ispG, 4-hydroxy-3-methylbut-2-en-1-yl diphosphate synthase (flavodoxin) (Q604Q5; by sequence model)
- Mycobacterium bovis (strain ATCC BAA-935 / AF2122/97): ispG, 4-hydroxy-3-methylbut-2-en-1-yl diphosphate synthase (flavodoxin) (Q7TXN6; by sequence model)
- Mycobacterium bovis (strain BCG / Pasteur 1173P2): ispG, 4-hydroxy-3-methylbut-2-en-1-yl diphosphate synthase (flavodoxin) (A1KML3; by sequence model)
- Mycobacterium bovis (strain BCG / Tokyo 172 / ATCC 35737 / TMC 1019): ispG, 4-hydroxy-3-methylbut-2-en-1-yl diphosphate synthase (flavodoxin) (C1AFY4; by sequence model)
- Mycobacterium leprae (strain Br4923): ispG, 4-hydroxy-3-methylbut-2-en-1-yl diphosphate synthase (flavodoxin) (B8ZRU5; by sequence model)
- Mycobacterium leprae (strain TN): ispG, 4-hydroxy-3-methylbut-2-en-1-yl diphosphate synthase (flavodoxin) (Q9CBU5; by sequence model)
- Mycobacterium tuberculosis (strain ATCC 25177 / H37Ra): ispG, 4-hydroxy-3-methylbut-2-en-1-yl diphosphate synthase (flavodoxin) (A5U6M2; by sequence model)
- Mycobacterium tuberculosis (strain ATCC 25618 / H37Rv): ispG, 4-hydroxy-3-methylbut-2-en-1-yl diphosphate synthase (flavodoxin) (P9WKG3; by sequence model)
- Mycobacterium tuberculosis (strain CDC 1551 / Oshkosh): ispG, 4-hydroxy-3-methylbut-2-en-1-yl diphosphate synthase (flavodoxin) (P9WKG2; by sequence model)
- Mycolicibacterium paratuberculosis (strain ATCC BAA-968 / K-10) (Mycobacterium paratuberculosis): ispG, 4-hydroxy-3-methylbut-2-en-1-yl diphosphate synthase (flavodoxin) (Q73VS3; by sequence model)
- Mycoplasmoides gallisepticum (strain R(low / passage 15 / clone 2)) (Mycoplasma gallisepticum): ispG, 4-hydroxy-3-methylbut-2-en-1-yl diphosphate synthase (flavodoxin) (Q7NBH3; by sequence model)
- Natranaerobius thermophilus (strain ATCC BAA-1301 / DSM 18059 / JW/NM-WN-LF): ispG, 4-hydroxy-3-methylbut-2-en-1-yl diphosphate synthase (flavodoxin) (B2A390; by sequence model)
- Nautilia profundicola (strain ATCC BAA-1463 / DSM 18972 / AmH): ispG, 4-hydroxy-3-methylbut-2-en-1-yl diphosphate synthase (flavodoxin) (B9LA27; by sequence model)
- Neisseria gonorrhoeae (strain ATCC 700825 / FA 1090): ispG, 4-hydroxy-3-methylbut-2-en-1-yl diphosphate synthase (flavodoxin) (Q5F913; by sequence model)
- Neisseria gonorrhoeae (strain NCCP11945): ispG, 4-hydroxy-3-methylbut-2-en-1-yl diphosphate synthase (flavodoxin) (B4RMG4; by sequence model)
- Neisseria meningitidis serogroup A / serotype 4A (strain DSM 15465 / Z2491): ispG, 4-hydroxy-3-methylbut-2-en-1-yl diphosphate synthase (flavodoxin) (Q9JU34; by sequence model)
- Neisseria meningitidis serogroup B (strain ATCC BAA-335 / MC58): ispG, 4-hydroxy-3-methylbut-2-en-1-yl diphosphate synthase (flavodoxin) (Q9JZ40; by sequence model)
- Neisseria meningitidis serogroup C (strain 053442): ispG, 4-hydroxy-3-methylbut-2-en-1-yl diphosphate synthase (flavodoxin) (A9LZN8; by sequence model)
- Neisseria meningitidis serogroup C / serotype 2a (strain ATCC 700532 / DSM 15464 / FAM18): ispG, 4-hydroxy-3-methylbut-2-en-1-yl diphosphate synthase (flavodoxin) (A1KUD8; by sequence model)
- Nitratidesulfovibrio vulgaris (strain ATCC 29579 / DSM 644 / CCUG 34227 / NCIMB 8303 / VKM B-1760 / Hildenborough) (Desulfovibrio vulgaris): ispG, 4-hydroxy-3-methylbut-2-en-1-yl diphosphate synthase (flavodoxin) (Q72CD9; by sequence model)
- Nitratiruptor sp. (strain SB155-2): ispG, 4-hydroxy-3-methylbut-2-en-1-yl diphosphate synthase (flavodoxin) (A6Q1U2; by sequence model)
- Nitrobacter hamburgensis (strain DSM 10229 / NCIMB 13809 / X14): ispG, 4-hydroxy-3-methylbut-2-en-1-yl diphosphate synthase (flavodoxin) (Q1QQI9; by sequence model)
- Nitrobacter winogradskyi (strain ATCC 25391 / DSM 10237 / CIP 104748 / NCIMB 11846 / Nb-255): ispG, 4-hydroxy-3-methylbut-2-en-1-yl diphosphate synthase (flavodoxin) (Q3SVD0; by sequence model)
- Nitrosomonas europaea (strain ATCC 19718 / CIP 103999 / KCTC 2705 / NBRC 14298): ispG, 4-hydroxy-3-methylbut-2-en-1-yl diphosphate synthase (flavodoxin) (Q82XV0; by sequence model)
- Nitrosomonas eutropha (strain DSM 101675 / C91 / Nm57): ispG, 4-hydroxy-3-methylbut-2-en-1-yl diphosphate synthase (flavodoxin) (Q0AE42; by sequence model)
- Nocardia farcinica (strain IFM 10152): ispG, 4-hydroxy-3-methylbut-2-en-1-yl diphosphate synthase (flavodoxin) (Q5YS74; by sequence model)
- Paenarthrobacter aurescens (strain TC1): ispG, 4-hydroxy-3-methylbut-2-en-1-yl diphosphate synthase (flavodoxin) (A1R501; by sequence model)
- Parabacteroides distasonis (strain ATCC 8503 / DSM 20701 / CIP 104284 / JCM 5825 / NCTC 11152): ispG, 4-hydroxy-3-methylbut-2-en-1-yl diphosphate synthase (flavodoxin) (A6LGR5; by sequence model)
- Paracoccus denitrificans (strain Pd 1222): ispG, 4-hydroxy-3-methylbut-2-en-1-yl diphosphate synthase (flavodoxin) (A1B323; by sequence model)
- Parafrankia sp. (strain EAN1pec): ispG, 4-hydroxy-3-methylbut-2-en-1-yl diphosphate synthase (flavodoxin) (A8L6E2; by sequence model)
- Pasteurella multocida (strain Pm70): ispG, 4-hydroxy-3-methylbut-2-en-1-yl diphosphate synthase (flavodoxin) (P57987; by sequence model)
- Pectobacterium atrosepticum (strain SCRI 1043 / ATCC BAA-672) (Erwinia carotovora subsp. atroseptica): ispG, 4-hydroxy-3-methylbut-2-en-1-yl diphosphate synthase (flavodoxin) (Q6D276; by sequence model)
- Pectobacterium carotovorum subsp. carotovorum (strain PC1): ispG, 4-hydroxy-3-methylbut-2-en-1-yl diphosphate synthase (flavodoxin) (C6DBH4; by sequence model)
- Pelagibacter ubique (strain HTCC1062): ispG, 4-hydroxy-3-methylbut-2-en-1-yl diphosphate synthase (flavodoxin) (Q4FNA0; by sequence model)
- Persephonella marina (strain DSM 14350 / EX-H1): ispG, 4-hydroxy-3-methylbut-2-en-1-yl diphosphate synthase (flavodoxin) (C0QRI5; by sequence model)
- Phocaeicola vulgatus (strain ATCC 8482 / DSM 1447 / JCM 5826 / CCUG 4940 / NBRC 14291 / NCTC 11154) (Bacteroides vulgatus): ispG, 4-hydroxy-3-methylbut-2-en-1-yl diphosphate synthase (flavodoxin) (A6L089; by sequence model)
- Photobacterium profundum (strain SS9): ispG, 4-hydroxy-3-methylbut-2-en-1-yl diphosphate synthase (flavodoxin) (Q6LU49; by sequence model)
- Photorhabdus laumondii subsp. laumondii (strain DSM 15139 / CIP 105565 / TT01) (Photorhabdus luminescens subsp. laumondii): ispG, 4-hydroxy-3-methylbut-2-en-1-yl diphosphate synthase (flavodoxin) (Q7N706; by sequence model)
- Porphyromonas gingivalis (strain ATCC BAA-308 / W83): ispG, 4-hydroxy-3-methylbut-2-en-1-yl diphosphate synthase (flavodoxin) (Q7MVT7; by sequence model)
- Proteus mirabilis (strain HI4320): ispG, 4-hydroxy-3-methylbut-2-en-1-yl diphosphate synthase (flavodoxin) (B4EZT3; by sequence model)
- Protochlamydia amoebophila (strain UWE25): ispG, 4-hydroxy-3-methylbut-2-en-1-yl diphosphate synthase (flavodoxin) (Q6MD85; by sequence model)
- Providencia stuartii: ispG, 4-hydroxy-3-methylbut-2-en-1-yl diphosphate synthase (flavodoxin) (P72241; by sequence model)
- Pseudarthrobacter chlorophenolicus (strain ATCC 700700 / DSM 12829 / CIP 107037 / JCM 12360 / KCTC 9906 / NCIMB 13794 / A6) (Arthrobacter chlorophenolicus): ispG, 4-hydroxy-3-methylbut-2-en-1-yl diphosphate synthase (flavodoxin) (B8HG44; by sequence model)
- Pseudoalteromonas translucida (strain TAC 125): ispG, 4-hydroxy-3-methylbut-2-en-1-yl diphosphate synthase (flavodoxin) (Q3ICZ5; by sequence model)
- Pseudomonas aeruginosa (strain ATCC 15692 / DSM 22644 / CIP 104116 / JCM 14847 / LMG 12228 / 1C / PRS 101 / PAO1): ispG, 4-hydroxy-3-methylbut-2-en-1-yl diphosphate synthase (flavodoxin) (Q9HXJ4; by sequence model)
- Pseudomonas aeruginosa (strain LESB58): ispG, 4-hydroxy-3-methylbut-2-en-1-yl diphosphate synthase (flavodoxin) (B7UWI8; by sequence model)
- Pseudomonas aeruginosa (strain UCBPP-PA14): ispG, 4-hydroxy-3-methylbut-2-en-1-yl diphosphate synthase (flavodoxin) (Q02RV7; by sequence model)
- Pseudomonas entomophila (strain DSM 28517 / CCUG 61470 / CECT 7985 / L48): ispG, 4-hydroxy-3-methylbut-2-en-1-yl diphosphate synthase (flavodoxin) (Q1IEI1; by sequence model)
- Pseudomonas fluorescens (strain ATCC BAA-477 / NRRL B-23932 / Pf-5): ispG, 4-hydroxy-3-methylbut-2-en-1-yl diphosphate synthase (flavodoxin) (Q4K6U9; by sequence model)
- Pseudomonas fluorescens (strain Pf0-1): ispG, 4-hydroxy-3-methylbut-2-en-1-yl diphosphate synthase (flavodoxin) (Q3K7B6; by sequence model)
- Pseudomonas fluorescens (strain SBW25): ispG, 4-hydroxy-3-methylbut-2-en-1-yl diphosphate synthase (flavodoxin) (C3K1L4; by sequence model)
- Pseudomonas paraeruginosa (strain DSM 24068 / PA7) (Pseudomonas aeruginosa (strain PA7)): ispG, 4-hydroxy-3-methylbut-2-en-1-yl diphosphate synthase (flavodoxin) (A6V0W0; by sequence model)
- Pseudomonas putida (strain ATCC 47054 / DSM 6125 / CFBP 8728 / NCIMB 11950 / KT2440): ispG, 4-hydroxy-3-methylbut-2-en-1-yl diphosphate synthase (flavodoxin) (Q88PJ7; by sequence model)
- Pseudomonas putida (strain ATCC 700007 / DSM 6899 / JCM 31910 / BCRC 17059 / LMG 24140 / F1): ispG, 4-hydroxy-3-methylbut-2-en-1-yl diphosphate synthase (flavodoxin) (A5VYT5; by sequence model)
- Pseudomonas putida (strain GB-1): ispG, 4-hydroxy-3-methylbut-2-en-1-yl diphosphate synthase (flavodoxin) (B0KPI7; by sequence model)
- Pseudomonas putida (strain W619): ispG, 4-hydroxy-3-methylbut-2-en-1-yl diphosphate synthase (flavodoxin) (B1JDV8; by sequence model)
- Pseudomonas savastanoi pv. phaseolicola (strain 1448A / Race 6) (Pseudomonas syringae pv. phaseolicola (strain 1448A / Race 6)): ispG, 4-hydroxy-3-methylbut-2-en-1-yl diphosphate synthase (flavodoxin) (Q48LZ4; by sequence model)
- Pseudomonas syringae pv. syringae (strain B728a): ispG, 4-hydroxy-3-methylbut-2-en-1-yl diphosphate synthase (flavodoxin) (Q4ZX23; by sequence model)
- Pseudomonas syringae pv. tomato (strain ATCC BAA-871 / DC3000): ispG, 4-hydroxy-3-methylbut-2-en-1-yl diphosphate synthase (flavodoxin) (Q886Z0; by sequence model)
- Pseudothermotoga lettingae (strain ATCC BAA-301 / DSM 14385 / NBRC 107922 / TMO) (Thermotoga lettingae): ispG, 4-hydroxy-3-methylbut-2-en-1-yl diphosphate synthase (flavodoxin) (A8F4Y8; by sequence model)
- Psychrobacter arcticus (strain DSM 17307 / VKM B-2377 / 273-4): ispG, 4-hydroxy-3-methylbut-2-en-1-yl diphosphate synthase (flavodoxin) (Q4FTW7; by sequence model)
- Psychrobacter cryohalolentis (strain ATCC BAA-1226 / DSM 17306 / VKM B-2378 / K5): ispG, 4-hydroxy-3-methylbut-2-en-1-yl diphosphate synthase (flavodoxin) (Q1QD18; by sequence model)
- Psychromonas ingrahamii (strain DSM 17664 / CCUG 51855 / 37): ispG, 4-hydroxy-3-methylbut-2-en-1-yl diphosphate synthase (flavodoxin) (A1SU39; by sequence model)
- Ralstonia nicotianae (strain ATCC BAA-1114 / GMI1000) (Ralstonia solanacearum): ispG, 4-hydroxy-3-methylbut-2-en-1-yl diphosphate synthase (flavodoxin) (P58669; by sequence model)
- Ralstonia pickettii (strain 12J): ispG, 4-hydroxy-3-methylbut-2-en-1-yl diphosphate synthase (flavodoxin) (B2U9U9; by sequence model)
- Renibacterium salmoninarum (strain ATCC 33209 / DSM 20767 / JCM 11484 / NBRC 15589 / NCIMB 2235): ispG, 4-hydroxy-3-methylbut-2-en-1-yl diphosphate synthase (flavodoxin) (A9WR14; by sequence model)
- Rhizobium etli (strain ATCC 51251 / DSM 11541 / JCM 21823 / NBRC 15573 / CFN 42): ispG, 4-hydroxy-3-methylbut-2-en-1-yl diphosphate synthase (flavodoxin) (Q2K333; by sequence model)
- Rhizobium etli (strain CIAT 652): ispG, 4-hydroxy-3-methylbut-2-en-1-yl diphosphate synthase (flavodoxin) (B3PR71; by sequence model)
- Rhizobium johnstonii (strain DSM 114642 / LMG 32736 / 3841) (Rhizobium leguminosarum bv. viciae): ispG, 4-hydroxy-3-methylbut-2-en-1-yl diphosphate synthase (flavodoxin) (Q1MAC5; by sequence model)
- Rhizobium leguminosarum bv. trifolii (strain WSM2304): ispG, 4-hydroxy-3-methylbut-2-en-1-yl diphosphate synthase (flavodoxin) (B5ZUA0; by sequence model)
- Rhizobium meliloti (strain 1021) (Ensifer meliloti) (Sinorhizobium meliloti): ispG, 4-hydroxy-3-methylbut-2-en-1-yl diphosphate synthase (flavodoxin) (Q92L19; by sequence model)
- Rhizobium rhizogenes (strain K84 / ATCC BAA-868) (Agrobacterium radiobacter): ispG, 4-hydroxy-3-methylbut-2-en-1-yl diphosphate synthase (flavodoxin) (B9JE02; by sequence model)
- Rhodococcus opacus (strain B4): ispG, 4-hydroxy-3-methylbut-2-en-1-yl diphosphate synthase (flavodoxin) (C1B2V4; by sequence model)
- Rhodopirellula baltica (strain DSM 10527 / NCIMB 13988 / SH1): ispG, 4-hydroxy-3-methylbut-2-en-1-yl diphosphate synthase (flavodoxin) (Q7UWC8; by sequence model)
- Rhodopseudomonas palustris (strain ATCC BAA-98 / CGA009): ispG, 4-hydroxy-3-methylbut-2-en-1-yl diphosphate synthase (flavodoxin) (Q6NCF3; by sequence model)
- Rhodopseudomonas palustris (strain BisA53): ispG, 4-hydroxy-3-methylbut-2-en-1-yl diphosphate synthase (flavodoxin) (Q07V91; by sequence model)
- Rhodopseudomonas palustris (strain BisB18): ispG, 4-hydroxy-3-methylbut-2-en-1-yl diphosphate synthase (flavodoxin) (Q21C20; by sequence model)
- Rhodopseudomonas palustris (strain HaA2): ispG, 4-hydroxy-3-methylbut-2-en-1-yl diphosphate synthase (flavodoxin) (Q2J2S7; by sequence model)
- Rhodopseudomonas palustris (strain TIE-1): ispG, 4-hydroxy-3-methylbut-2-en-1-yl diphosphate synthase (flavodoxin) (B3QBC6; by sequence model)
- Rhodospirillum rubrum (strain ATCC 11170 / ATH 1.1.1 / DSM 467 / LMG 4362 / NCIMB 8255 / S1): ispG, 4-hydroxy-3-methylbut-2-en-1-yl diphosphate synthase (flavodoxin) (Q2RWE4; by sequence model)
- Ruegeria pomeroyi (strain ATCC 700808 / DSM 15171 / DSS-3) (Silicibacter pomeroyi): ispG, 4-hydroxy-3-methylbut-2-en-1-yl diphosphate synthase (flavodoxin) (Q5LQ99; by sequence model)
- Ruegeria sp. (strain TM1040) (Silicibacter sp.): ispG, 4-hydroxy-3-methylbut-2-en-1-yl diphosphate synthase (flavodoxin) (Q1GIC1; by sequence model)
- Ruminiclostridium cellulolyticum (strain ATCC 35319 / DSM 5812 / JCM 6584 / H10) (Clostridium cellulolyticum): ispG, 4-hydroxy-3-methylbut-2-en-1-yl diphosphate synthase (flavodoxin) (B8I6E1; by sequence model)
- Ruthia magnifica subsp. Calyptogena magnifica: ispG, 4-hydroxy-3-methylbut-2-en-1-yl diphosphate synthase (flavodoxin) (A1AW46; by sequence model)
- Saccharophagus degradans (strain 2-40 / ATCC 43961 / DSM 17024): ispG, 4-hydroxy-3-methylbut-2-en-1-yl diphosphate synthase (flavodoxin) (Q21KT3; by sequence model)
- Salinispora arenicola (strain CNS-205): ispG, 4-hydroxy-3-methylbut-2-en-1-yl diphosphate synthase (flavodoxin) (A8M723; by sequence model)
- Salinispora tropica (strain ATCC BAA-916 / DSM 44818 / JCM 13857 / NBRC 105044 / CNB-440): ispG, 4-hydroxy-3-methylbut-2-en-1-yl diphosphate synthase (flavodoxin) (A4X4L9; by sequence model)
- Salmonella agona (strain SL483): ispG, 4-hydroxy-3-methylbut-2-en-1-yl diphosphate synthase (flavodoxin) (B5F198; by sequence model)
- Salmonella arizonae (strain ATCC BAA-731 / CDC346-86 / RSK2980): ispG, 4-hydroxy-3-methylbut-2-en-1-yl diphosphate synthase (flavodoxin) (A9MHL5; by sequence model)
- Salmonella choleraesuis (strain SC-B67): ispG, 4-hydroxy-3-methylbut-2-en-1-yl diphosphate synthase (flavodoxin) (Q57LI6; by sequence model)
- Salmonella dublin (strain CT_02021853): ispG, 4-hydroxy-3-methylbut-2-en-1-yl diphosphate synthase (flavodoxin) (B5FR63; by sequence model)
- Salmonella enteritidis PT4 (strain P125109): ispG, 4-hydroxy-3-methylbut-2-en-1-yl diphosphate synthase (flavodoxin) (B5R582; by sequence model)
- Salmonella gallinarum (strain 287/91 / NCTC 13346): ispG, 4-hydroxy-3-methylbut-2-en-1-yl diphosphate synthase (flavodoxin) (B5RCZ2; by sequence model)
- Salmonella heidelberg (strain SL476): ispG, 4-hydroxy-3-methylbut-2-en-1-yl diphosphate synthase (flavodoxin) (B4TD93; by sequence model)
- Salmonella newport (strain SL254): ispG, 4-hydroxy-3-methylbut-2-en-1-yl diphosphate synthase (flavodoxin) (B4T0P9; by sequence model)
- Salmonella paratyphi A (strain AKU_12601): ispG, 4-hydroxy-3-methylbut-2-en-1-yl diphosphate synthase (flavodoxin) (B5BAY5; by sequence model)
- Salmonella paratyphi A (strain ATCC 9150 / SARB42): ispG, 4-hydroxy-3-methylbut-2-en-1-yl diphosphate synthase (flavodoxin) (Q5PNI2; by sequence model)
- Salmonella paratyphi B (strain ATCC BAA-1250 / SPB7): ispG, 4-hydroxy-3-methylbut-2-en-1-yl diphosphate synthase (flavodoxin) (A9N201; by sequence model)
- Salmonella schwarzengrund (strain CVM19633): ispG, 4-hydroxy-3-methylbut-2-en-1-yl diphosphate synthase (flavodoxin) (B4TR95; by sequence model)
- Salmonella typhi: ispG, 4-hydroxy-3-methylbut-2-en-1-yl diphosphate synthase (flavodoxin) (P58670; by sequence model)
- Salmonella typhimurium (strain LT2 / SGSC1412 / ATCC 700720): ispG, 4-hydroxy-3-methylbut-2-en-1-yl diphosphate synthase (flavodoxin) (P58671; by sequence model)
- Serratia proteamaculans (strain 568): ispG, 4-hydroxy-3-methylbut-2-en-1-yl diphosphate synthase (flavodoxin) (A8GHW5; by sequence model)
- Shewanella amazonensis (strain ATCC BAA-1098 / SB2B): ispG, 4-hydroxy-3-methylbut-2-en-1-yl diphosphate synthase (flavodoxin) (A1S863; by sequence model)
- Shewanella baltica (strain OS155 / ATCC BAA-1091): ispG, 4-hydroxy-3-methylbut-2-en-1-yl diphosphate synthase (flavodoxin) (A3D6V9; by sequence model)
- Shewanella baltica (strain OS185): ispG, 4-hydroxy-3-methylbut-2-en-1-yl diphosphate synthase (flavodoxin) (A6WQP7; by sequence model)
- Shewanella baltica (strain OS195): ispG, 4-hydroxy-3-methylbut-2-en-1-yl diphosphate synthase (flavodoxin) (A9KXK8; by sequence model)
- Shewanella baltica (strain OS223): ispG, 4-hydroxy-3-methylbut-2-en-1-yl diphosphate synthase (flavodoxin) (B8E9S7; by sequence model)
- Shewanella denitrificans (strain OS217 / ATCC BAA-1090 / DSM 15013): ispG, 4-hydroxy-3-methylbut-2-en-1-yl diphosphate synthase (flavodoxin) (Q12PT4; by sequence model)
- Shewanella frigidimarina (strain NCIMB 400): ispG, 4-hydroxy-3-methylbut-2-en-1-yl diphosphate synthase (flavodoxin) (Q085U6; by sequence model)
- Shewanella halifaxensis (strain HAW-EB4): ispG, 4-hydroxy-3-methylbut-2-en-1-yl diphosphate synthase (flavodoxin) (B0TLI4; by sequence model)
- Shewanella loihica (strain ATCC BAA-1088 / PV-4): ispG, 4-hydroxy-3-methylbut-2-en-1-yl diphosphate synthase (flavodoxin) (A3QCG2; by sequence model)
- Shewanella oneidensis (strain ATCC 700550 / JCM 31522 / CIP 106686 / LMG 19005 / NCIMB 14063 / MR-1): ispG, 4-hydroxy-3-methylbut-2-en-1-yl diphosphate synthase (flavodoxin) (Q8EC32; by sequence model)
- Shewanella pealeana (strain ATCC 700345 / ANG-SQ1): ispG, 4-hydroxy-3-methylbut-2-en-1-yl diphosphate synthase (flavodoxin) (A8H245; by sequence model)
- Shewanella piezotolerans (strain WP3 / JCM 13877): ispG, 4-hydroxy-3-methylbut-2-en-1-yl diphosphate synthase (flavodoxin) (B8CKR1; by sequence model)
- Shewanella putrefaciens (strain CN-32 / ATCC BAA-453): ispG, 4-hydroxy-3-methylbut-2-en-1-yl diphosphate synthase (flavodoxin) (A4Y8U0; by sequence model)
- Shewanella sediminis (strain HAW-EB3): ispG, 4-hydroxy-3-methylbut-2-en-1-yl diphosphate synthase (flavodoxin) (A8FT70; by sequence model)
- Shewanella sp. (strain ANA-3): ispG, 4-hydroxy-3-methylbut-2-en-1-yl diphosphate synthase (flavodoxin) (A0KUJ5; by sequence model)
- Shewanella sp. (strain MR-4): ispG, 4-hydroxy-3-methylbut-2-en-1-yl diphosphate synthase (flavodoxin) (Q0HKV9; by sequence model)
- Shewanella sp. (strain MR-7): ispG, 4-hydroxy-3-methylbut-2-en-1-yl diphosphate synthase (flavodoxin) (Q0HX57; by sequence model)
- Shewanella sp. (strain W3-18-1): ispG, 4-hydroxy-3-methylbut-2-en-1-yl diphosphate synthase (flavodoxin) (A1RHQ3; by sequence model)
- Shewanella woodyi (strain ATCC 51908 / MS32): ispG, 4-hydroxy-3-methylbut-2-en-1-yl diphosphate synthase (flavodoxin) (B1KKJ2; by sequence model)
- Shigella boydii serotype 18 (strain CDC 3083-94 / BS512): ispG, 4-hydroxy-3-methylbut-2-en-1-yl diphosphate synthase (flavodoxin) (B2TXU0; by sequence model)
- Shigella boydii serotype 4 (strain Sb227): ispG, 4-hydroxy-3-methylbut-2-en-1-yl diphosphate synthase (flavodoxin) (Q31XX5; by sequence model)
- Shigella dysenteriae serotype 1 (strain Sd197): ispG, 4-hydroxy-3-methylbut-2-en-1-yl diphosphate synthase (flavodoxin) (Q32D47; by sequence model)
- Shigella flexneri: ispG, 4-hydroxy-3-methylbut-2-en-1-yl diphosphate synthase (flavodoxin) (Q83K43; by sequence model)
- Shigella flexneri serotype 5b (strain 8401): ispG, 4-hydroxy-3-methylbut-2-en-1-yl diphosphate synthase (flavodoxin) (Q0T204; by sequence model)
- Shigella sonnei (strain Ss046): ispG, 4-hydroxy-3-methylbut-2-en-1-yl diphosphate synthase (flavodoxin) (Q3YZ37; by sequence model)
- Shouchella clausii (strain KSM-K16) (Alkalihalobacillus clausii): ispG, 4-hydroxy-3-methylbut-2-en-1-yl diphosphate synthase (flavodoxin) (Q5WHB2; by sequence model)
- Sinorhizobium fredii (strain NBRC 101917 / NGR234): ispG, 4-hydroxy-3-methylbut-2-en-1-yl diphosphate synthase (flavodoxin) (C3MAL6; by sequence model)
- Sinorhizobium medicae (strain WSM419) (Ensifer medicae): ispG, 4-hydroxy-3-methylbut-2-en-1-yl diphosphate synthase (flavodoxin) (A6UE79; by sequence model)
- Sodalis glossinidius (strain morsitans): ispG, 4-hydroxy-3-methylbut-2-en-1-yl diphosphate synthase (flavodoxin) (Q2NS40; by sequence model)
- Solibacter usitatus (strain Ellin6076): ispG, 4-hydroxy-3-methylbut-2-en-1-yl diphosphate synthase (flavodoxin) (Q029T9; by sequence model)
- Stenotrophomonas maltophilia (strain K279a): ispG, 4-hydroxy-3-methylbut-2-en-1-yl diphosphate synthase (flavodoxin) (B2FL74; by sequence model)
- Stenotrophomonas maltophilia (strain R551-3): ispG, 4-hydroxy-3-methylbut-2-en-1-yl diphosphate synthase (flavodoxin) (B4SRZ0; by sequence model)
- Streptomyces avermitilis (strain ATCC 31267 / DSM 46492 / JCM 5070 / NBRC 14893 / NCIMB 12804 / NRRL 8165 / MA-4680): ispG1, 4-hydroxy-3-methylbut-2-en-1-yl diphosphate synthase (flavodoxin) 1 (Q82K43; by sequence model); ispG2, 4-hydroxy-3-methylbut-2-en-1-yl diphosphate synthase (flavodoxin) 2 (Q82ML3; by sequence model)
- Streptomyces coelicolor (strain ATCC BAA-471 / A3(2) / M145): ispG2, 4-hydroxy-3-methylbut-2-en-1-yl diphosphate synthase (flavodoxin) 2 (Q9KYR9; by sequence model); ispG1, 4-hydroxy-3-methylbut-2-en-1-yl diphosphate synthase (flavodoxin) 1 (Q9X7W2; by sequence model)
- Streptomyces griseus subsp. griseus (strain JCM 4626 / CBS 651.72 / NBRC 13350 / KCC S-0626 / ISP 5235): ispG, 4-hydroxy-3-methylbut-2-en-1-yl diphosphate synthase (flavodoxin) (B1VYP5; by sequence model)
- Sulfurihydrogenibium sp. (strain YO3AOP1): ispG, 4-hydroxy-3-methylbut-2-en-1-yl diphosphate synthase (flavodoxin) (B2V7Y2; by sequence model)
- Sulfurimonas denitrificans (strain ATCC 33889 / DSM 1251) (Thiomicrospira denitrificans (strain ATCC 33889 / DSM 1251)): ispG, 4-hydroxy-3-methylbut-2-en-1-yl diphosphate synthase (flavodoxin) (Q30TM4; by sequence model)
- Sulfurovum sp. (strain NBC37-1): ispG, 4-hydroxy-3-methylbut-2-en-1-yl diphosphate synthase (flavodoxin) (A6QC65; by sequence model)
- Symbiobacterium thermophilum (strain DSM 24528 / JCM 14929 / IAM 14863 / T): ispG, 4-hydroxy-3-methylbut-2-en-1-yl diphosphate synthase (flavodoxin) (Q67PA7; by sequence model)
- Thermobifida fusca (strain YX): ispG, 4-hydroxy-3-methylbut-2-en-1-yl diphosphate synthase (flavodoxin) (Q47RY0; by sequence model)
- Thermodesulfovibrio yellowstonii (strain ATCC 51303 / DSM 11347 / YP87): ispG, 4-hydroxy-3-methylbut-2-en-1-yl diphosphate synthase (flavodoxin) (B5YIQ4; by sequence model)
- Thermosipho africanus (strain TCF52B): ispG, 4-hydroxy-3-methylbut-2-en-1-yl diphosphate synthase (flavodoxin) (B7IFY1; by sequence model)
- Thermotoga maritima (strain ATCC 43589 / DSM 3109 / JCM 10099 / NBRC 100826 / MSB8): ispG, 4-hydroxy-3-methylbut-2-en-1-yl diphosphate synthase (flavodoxin) (Q9WZZ3; by sequence model)
- Thermotoga petrophila (strain ATCC BAA-488 / DSM 13995 / JCM 10881 / RKU-1): ispG, 4-hydroxy-3-methylbut-2-en-1-yl diphosphate synthase (flavodoxin) (A5IIP2; by sequence model)
- Thermotoga sp. (strain RQ2): ispG, 4-hydroxy-3-methylbut-2-en-1-yl diphosphate synthase (flavodoxin) (B1LC43; by sequence model)
- Thermus thermophilus (strain ATCC 27634 / DSM 579 / HB8): ispG, 4-hydroxy-3-methylbut-2-en-1-yl diphosphate synthase (flavodoxin) (Q5SLI8; by sequence model)
- Thermus thermophilus (strain ATCC BAA-163 / DSM 7039 / HB27): ispG, 4-hydroxy-3-methylbut-2-en-1-yl diphosphate synthase (flavodoxin) (Q72H18; by sequence model)
- Treponema denticola (strain ATCC 35405 / DSM 14222 / CIP 103919 / JCM 8153 / KCTC 15104): ispG, 4-hydroxy-3-methylbut-2-en-1-yl diphosphate synthase (flavodoxin) (Q73N90; by sequence model)
- Treponema pallidum (strain DSM 117211 / Nichols): ispG, 4-hydroxy-3-methylbut-2-en-1-yl diphosphate synthase (flavodoxin) (O83460; by sequence model)
- Tropheryma whipplei (strain TW08/27) (Whipple's bacillus): ispG, 4-hydroxy-3-methylbut-2-en-1-yl diphosphate synthase (flavodoxin) (Q83NE4; by sequence model)
- Tropheryma whipplei (strain Twist) (Whipple's bacillus): ispG, 4-hydroxy-3-methylbut-2-en-1-yl diphosphate synthase (flavodoxin) (Q83N18; by sequence model)
- Vesicomyosocius okutanii subsp. Calyptogena okutanii (strain HA): ispG, 4-hydroxy-3-methylbut-2-en-1-yl diphosphate synthase (flavodoxin) (A5CX35; by sequence model)
- Vibrio atlanticus (strain LGP32) (Vibrio splendidus (strain Mel32)): ispG, 4-hydroxy-3-methylbut-2-en-1-yl diphosphate synthase (flavodoxin) (B7VJT8; by sequence model)
- Vibrio campbellii (strain ATCC BAA-1116): ispG, 4-hydroxy-3-methylbut-2-en-1-yl diphosphate synthase (flavodoxin) (A7MU42; by sequence model)
- Vibrio cholerae serotype O1 (strain ATCC 39315 / El Tor Inaba N16961): ispG, 4-hydroxy-3-methylbut-2-en-1-yl diphosphate synthase (flavodoxin) (Q9KTX1; by sequence model)
- Vibrio parahaemolyticus serotype O3:K6 (strain RIMD 2210633): ispG, 4-hydroxy-3-methylbut-2-en-1-yl diphosphate synthase (flavodoxin) (Q87S16; by sequence model)
- Vibrio vulnificus (strain CMCP6): ispG, 4-hydroxy-3-methylbut-2-en-1-yl diphosphate synthase (flavodoxin) (Q8DEZ8; by sequence model)
- Vibrio vulnificus (strain YJ016): ispG, 4-hydroxy-3-methylbut-2-en-1-yl diphosphate synthase (flavodoxin) (Q7MNF1; by sequence model)
- Wigglesworthia glossinidia brevipalpis: ispG, 4-hydroxy-3-methylbut-2-en-1-yl diphosphate synthase (flavodoxin) (Q8D1Y3; by sequence model)
- Wolbachia pipientis subsp. Culex pipiens (strain wPip): ispG, 4-hydroxy-3-methylbut-2-en-1-yl diphosphate synthase (flavodoxin) (B3CNN4; by sequence model)
- Wolbachia pipientis wMel: ispG, 4-hydroxy-3-methylbut-2-en-1-yl diphosphate synthase (flavodoxin) (Q73IP1; by sequence model)
- Wolbachia sp. subsp. Brugia malayi (strain TRS): ispG, 4-hydroxy-3-methylbut-2-en-1-yl diphosphate synthase (flavodoxin) (Q5GRK4; by sequence model)
- Wolbachia sp. subsp. Drosophila simulans (strain wRi): ispG, 4-hydroxy-3-methylbut-2-en-1-yl diphosphate synthase (flavodoxin) (C0R5E5; by sequence model)
- Wolinella succinogenes (strain ATCC 29543 / DSM 1740 / CCUG 13145 / JCM 31913 / LMG 7466 / NCTC 11488 / FDC 602W) (Vibrio succinogenes): ispG, 4-hydroxy-3-methylbut-2-en-1-yl diphosphate synthase (flavodoxin) (Q7M8Z2; by sequence model)
- Xanthomonas campestris pv. campestris (strain 8004): ispG, 4-hydroxy-3-methylbut-2-en-1-yl diphosphate synthase (flavodoxin) (Q4UTW8; by sequence model)
- Xanthomonas campestris pv. campestris (strain ATCC 33913 / DSM 3586 / NCPPB 528 / LMG 568 / P 25): ispG, 4-hydroxy-3-methylbut-2-en-1-yl diphosphate synthase (flavodoxin) (Q8P9R7; by sequence model)
- Xanthomonas campestris pv. campestris (strain B100): ispG, 4-hydroxy-3-methylbut-2-en-1-yl diphosphate synthase (flavodoxin) (B0RTS9; by sequence model)
- Xanthomonas citri pv. citri (strain 306): ispG, 4-hydroxy-3-methylbut-2-en-1-yl diphosphate synthase (flavodoxin) (Q8PLJ8; by sequence model)
- Xanthomonas euvesicatoria pv. vesicatoria (strain 85-10) (Xanthomonas campestris pv. vesicatoria): ispG, 4-hydroxy-3-methylbut-2-en-1-yl diphosphate synthase (flavodoxin) (Q3BUK3; by sequence model)
- Xanthomonas oryzae pv. oryzae (strain KACC10331 / KXO85): ispG, 4-hydroxy-3-methylbut-2-en-1-yl diphosphate synthase (flavodoxin) (Q5H0N8; by sequence model)
- Xanthomonas oryzae pv. oryzae (strain MAFF 311018): ispG, 4-hydroxy-3-methylbut-2-en-1-yl diphosphate synthase (flavodoxin) (Q2P3M7; by sequence model)
- Xylella fastidiosa (strain 9a5c): ispG, 4-hydroxy-3-methylbut-2-en-1-yl diphosphate synthase (flavodoxin) (Q9PAE3; by sequence model)
- Xylella fastidiosa (strain Temecula1 / ATCC 700964): ispG, 4-hydroxy-3-methylbut-2-en-1-yl diphosphate synthase (flavodoxin) (Q87A73; by sequence model)
- Yersinia enterocolitica serotype O:8 / biotype 1B (strain NCTC 13174 / 8081): ispG, 4-hydroxy-3-methylbut-2-en-1-yl diphosphate synthase (flavodoxin) (A1JKS2; by sequence model)
- Yersinia pestis: ispG, 4-hydroxy-3-methylbut-2-en-1-yl diphosphate synthase (flavodoxin) (P58672; by sequence model)
- Yersinia pestis (strain Pestoides F): ispG, 4-hydroxy-3-methylbut-2-en-1-yl diphosphate synthase (flavodoxin) (A4TMT7; by sequence model)
- Yersinia pestis bv. Antiqua (strain Angola): ispG, 4-hydroxy-3-methylbut-2-en-1-yl diphosphate synthase (flavodoxin) (A9R802; by sequence model)
- Yersinia pestis bv. Antiqua (strain Antiqua): ispG, 4-hydroxy-3-methylbut-2-en-1-yl diphosphate synthase (flavodoxin) (Q1C5I8; by sequence model)
- Yersinia pestis bv. Antiqua (strain Nepal516): ispG, 4-hydroxy-3-methylbut-2-en-1-yl diphosphate synthase (flavodoxin) (Q1CK91; by sequence model)
- Yersinia pseudotuberculosis serotype I (strain IP32953): ispG, 4-hydroxy-3-methylbut-2-en-1-yl diphosphate synthase (flavodoxin) (Q667Z9; by sequence model)
- Yersinia pseudotuberculosis serotype IB (strain PB1/+): ispG, 4-hydroxy-3-methylbut-2-en-1-yl diphosphate synthase (flavodoxin) (B2K9Q0; by sequence model)
- Yersinia pseudotuberculosis serotype O:1b (strain IP 31758): ispG, 4-hydroxy-3-methylbut-2-en-1-yl diphosphate synthase (flavodoxin) (A7FFY9; by sequence model)
- Yersinia pseudotuberculosis serotype O:3 (strain YPIII): ispG, 4-hydroxy-3-methylbut-2-en-1-yl diphosphate synthase (flavodoxin) (B1JS05; by sequence model)
- Zymomonas mobilis subsp. mobilis (strain ATCC 31821 / ZM4 / CP4): ispG, 4-hydroxy-3-methylbut-2-en-1-yl diphosphate synthase (flavodoxin) (Q5NR50; by sequence model)

Literature: PMID:15978585, PMID:11752431, PMID:12482607, PMID:12571359, PMID:16268586, PMID:12434382
